MNXR165741: disulfoglucosamine-6-sulfatase

Reaction: H(+) (MNXM1) + sulfate (MNXM58) + N-sulfo-D-glucosamine (MNXM732764) = N(2),6-disulfo-D-glucosamine (MNXM2069) + H2O (WATER)
Mass and charge balanced.
Compounds:
- H(+) (MNXM1; mnx:PROTON), H, charge 1, SMILES [H+]
- sulfate (MNXM58; chebi:16189), O4S, charge -2, SMILES O=S(=O)([O-])[O-]
- N-sulfo-D-glucosamine (MNXM732764; chebi:57868), C6H12NO8S, charge -1, SMILES O=S(=O)([O-])N[C@H]1C(O)O[C@H](CO)[C@@H](O)[C@@H]1O
- N(2),6-disulfo-D-glucosamine (MNXM2069; chebi:58102), C6H11NO11S2, charge -2, SMILES O=C[C@H](NS(=O)(=O)[O-])[C@@H](O)[C@H](O)[C@H](O)COS(=O)(=O)[O-]
- H2O (WATER; mnx:WATER), H2O, charge 0, SMILES [H]O[H]
EC numbers: 3.1.6.11 (disulfoglucosamine-6-sulfatase)

The same reaction in each source database:
- Rhea 15517: N(2),6-disulfo-D-glucosamine + H2O = N-sulfo-D-glucosamine + sulfate + H(+)
